S-Nitroso-N-Acetylpenicillamine
Oryctolagus cuniculus, Comparative Toxicogenomics Database, MeSH D026423

Interactions in context:
- Dithiothreitol inhibits the reaction [S-Nitroso-N-Acetylpenicillamine results in increased metabolism of [GAPDH protein binds to GAPDH protein binds to GAPDH protein binds to GAPDH protein]] (PMID 10403526)
- [S-Nitroso-N-Acetylpenicillamine results in increased abundance of Nitric Oxide] results in decreased activity of [GAPDH protein binds to GAPDH protein binds to GAPDH protein binds to GAPDH protein] (PMID 10403526)
- S-Nitroso-N-Acetylpenicillamine results in increased metabolism of [GAPDH protein binds to GAPDH protein binds to GAPDH protein binds to GAPDH protein] (PMID 10403526)
- [sodium arsenite co-treated with Dithiothreitol] inhibits the reaction [S-Nitroso-N-Acetylpenicillamine results in decreased activity of [GAPDH protein binds to GAPDH protein binds to GAPDH protein binds to GAPDH protein]] (PMID 10403526)
- sodium arsenite inhibits the reaction [S-Nitroso-N-Acetylpenicillamine results in increased metabolism of [GAPDH protein binds to GAPDH protein binds to GAPDH protein binds to GAPDH protein]] (PMID 10403526)
